MNXR138256: Dihydrosphingosine N-acyltransferase

Reaction: Dihydroceramide (homo sapiens) (MNXM1108385) + CoA (MNXM727276) = Rtotalcoa c (MNXM4801) + sphinganine (MNXM733692)
Not balanced or not checked.
Compounds:
- Dihydroceramide (homo sapiens) (MNXM1108385; biggM:dhcrm_hs), C19H38NO3*, charge 0, SMILES [*]C(=O)N[C@@H](CO)[C@H](O)CCCCCCCCCCCCCCC
- CoA (MNXM727276; chebi:57287), C21H32N7O16P3S, charge -4, SMILES CC(C)(COP(=O)([O-])OP(=O)([O-])OC[C@H]1O[C@@H](N2C=NC3=C2N=CN=C3N)[C@H](O)[C@@H]1OP(=O)([O-])[O-])[C@@H](O)C(=O)NCCC(=O)NCCS
- Rtotalcoa c (MNXM4801; biggM:Rtotalcoa), C22H31N7O17P3S*, charge -4, SMILES [*]C(=O)SCCNC(=O)CCNC(=O)[C@H](O)C(C)(C)COP(=O)([O-])OP(=O)([O-])OC[C@H]1O[C@@H](N2C=NC3=C2N=CN=C3N)[C@H](O)[C@@H]1OP(=O)([O-])[O-]
- sphinganine (MNXM733692; chebi:57817), C18H40NO2, charge 1, SMILES CCCCCCCCCCCCCCC[C@@H](O)[C@@H]([NH3+])CO

The same reaction in each source database:
- BiGG DSAT (Dihydrosphingosine N-acyltransferase): Coenzyme A + H+ + Dihydroceramide (homo sapiens) = Sphinganine C18H40NO2 + Rtotalcoa c
